# High-throughput cluster 310
Organism: Saccharomyces cerevisiae S288C
Source: YHTP2008, clusters from affinity purification and mass spectrometry

Subunits:
MYO2
SHE4